Relations of Homo sapiens EIF2S3B in Comparative Toxicogenomics Database, through Pathway Commons

EIF2S3B is affected by doxorubicin [PMID 29803840].